TGFB signal transduction pathway and targets for therapeutic intervention
TGF-β in progression of liver disease. Steven Dooley, et al. Cell Tissue Res. 2012 Jan;347(1):245-256. PMC3250614, Fig. 2

TGF-β signal transduction pathway and targets for therapeutic intervention. TGF-β signals via heteromeric transmembrane complexes of type I and type II receptors (TβR) that are endowed with intrinsic serine/threonine kinase activity (ALK activin receptor-like kinase). Upon type-II-mediated phosphorylation of the type I receptor, the activated type I receptor initiates intracellular signalling by phosphorylating receptor regulated (R)-Smad2 and Smad3. Activated R-Smads form heteromeric complexes with Smad4 and these complexes accumulate in the nucleus where they mediate transcriptional responses. Inhibitory Smad7 antagonises TGF-β/Smad signalling by competing with R-Smads for receptor interaction and by recruiting E3 ubiquitin ligases to the activated receptor complex and mediating its degradation. This pathway has been targeted by anti-sense molecules that inhibit TGF-β mRNA expression, by neutralising antibodies against TGF-β or TGF-β receptors that interfere with ligand-receptor interactions, by antibodies that interfere with the activation of latent TGF-β and by soluble extracellular domains of the type II receptor that sequester ligand binding to endogenous receptors and small ATP mimetics of TGF-β receptor kinases. Antagonising pathways, such as interferon-γ (IFN-γ), tumour necrosis factor-α (TNF-α) and epidermal growth factor (EGF), can inhibit TGF-β/Smad-induced responses by stimulating Smad7 expression

Automatic matches of the figure's words to Mus musculus gene names (unchecked): Egf, Smad2, Smad7, Smad4
